Organism: Staphylococcus aureus (strain N315)

Sub-pathway: formate from pyruvate
Step 1 of 1: Formate acetyltransferase, gene pflB (SA0218), UniProt Q7A7X6, EC 2.3.1.54
  formate + acetyl-CoA = pyruvate + CoA [RHEA:11844]
  Location: Cytoplasm
  Function: Catalyzes the conversion of pyruvate to formate and acetyl-CoA.

Pathway: pyruvate fermentation (fermentation) in Staphylococcus aureus (strain N315).
